Halopemide (USAN/INN)
KEGG drug D02665

Properties:
  Formula: C21H22ClFN4O2
  Exact mass: 416.1415
  Mol weight: 416.87

Efficacy:
  Antipsychotic

Cross-references:
  CAS: 59831-65-1
  PubChem: 17396834
  PDB-CCD: MJV[PDBj]
  LigandBox: D02665
  J-GLOBAL: J18.227C
